HEXIM1: innate immunity interactions
Curated in InnateDB. Organism: Homo sapiens.

HEXIM1 interacts with EPSTI1 (physical association; EPSTI1 dna). chromatin immunoprecipitation assay, epithelial cell, embryonic kidney cell line, PMID 24623795
HEXIM1 interacts with PARP12 (physical association; PARP12 dna). chromatin immunoprecipitation assay, epithelial cell, embryonic kidney cell line, PMID 24623795